Organism: Homo sapiens
Source: scConnect, type

Members (1232):
AAK1, ABAT, ABHD12, ABHD2, ABHD6, ABL1, ABL2, ACACA, ACACB, ACAT1, ACAT2, ACE, ACE2, ACER1, ACER2, ACER3, ACHE, ACOD1, ACR, ACSS2, ADA, ADAM10, ADAM11, ADAM12, ADAM15, ADAM17, ADAM18, ADAM19, ADAM2, ADAM20, ADAM21, ADAM22, ADAM23, ADAM28, ADAM29, ADAM30, ADAM32, ADAM33, ADAM7, ADAM8, ADAM9, ADAMTS1, ADAMTS10, ADAMTS12, ADAMTS13, ADAMTS14, ADAMTS15, ADAMTS16, ADAMTS17, ADAMTS18
ADAMTS19, ADAMTS2, ADAMTS20, ADAMTS3, ADAMTS4, ADAMTS5, ADAMTS6, ADAMTS7, ADAMTS8, ADAMTS9, ADCK1, ADCK2, ADCK5, ADCY1, ADCY10, ADCY2, ADCY3, ADCY4, ADCY5, ADCY6, ADCY7, ADCY8, ADCY9, ADK, AEBP1, AHCY, AKR1B1, AKR1C3, AKT1, AKT2, AKT3, ALDH2, ALDH5A1, ALDH9A1, ALOX12, ALOX12B, ALOX15, ALOX15B, ALOX5, ALOXE3, ALPK1, ALPK3, AMD1, AMY2A, ANKK1, ANPEP, AOAH, AOC3, AOPEP, APEH
ARAF, ARG1, ARG2, ASAH1, ASAH2, ASAH2B, ASH1L, ASPG, ATAD2, ATAD2B, ATG4B, ATM, ATR, AURKA, AURKB, AURKC, AZIN2, BACE1, BACE2, BAP1, BCAT2, BCHE, BCKDK, BCR, BLK, BMP1, BMP2K, BMX, BRAF, BRD1, BRD2, BRD3, BRD4, BRD7, BRD8, BRD9, BRSK1, BRSK2, BTK, BUB1, BUB1B, C1R, C1S, CA1, CA12, CA13, CA14, CA2, CA4, CA5A
CA7, CA9, CAMK1, CAMK1D, CAMK1G, CAMK2A, CAMK2B, CAMK2D, CAMK2G, CAMK4, CAMKK1, CAMKK2, CAMKV, CAPN1, CAPN2, CARM1, CASK, CASP1, CASP10, CASP14, CASP2, CASP3, CASP4, CASP5, CASP6, CASP7, CASP8, CASP9, CAT, CBR1, CBS, CDA, CDC42BPA, CDC42BPB, CDC42BPG, CDC7, CDK1, CDK10, CDK11A, CDK11B, CDK12, CDK13, CDK14, CDK15, CDK16, CDK17, CDK18, CDK19, CDK2, CDK20
CDK3, CDK4, CDK5, CDK6, CDK7, CDK8, CDK9, CDKL1, CDKL2, CDKL3, CDKL4, CDKL5, CEL, CELA1, CERK, CERS1, CERS2, CERS3, CERS4, CERS5, CERS6, CES1, CFB, CFD, CGAS, CHAT, CHEK1, CHEK2, CHIA, CHUK, CILK1, CIT, CLK1, CLK2, CLK3, CLK4, CLOCK, CMA1, CNDP1, CNDP2, COMT, COQ8A, COQ8B, CPA1, CPA2, CPA3, CPA4, CPA5, CPA6, CPB1
CPB2, CPD, CPE, CPM, CPN1, CPN2, CPO, CPQ, CPVL, CPXM1, CPXM2, CPZ, CRBN, CSK, CSNK1A1, CSNK1A1L, CSNK1D, CSNK1E, CSNK1G1, CSNK1G2, CSNK1G3, CSNK2A1, CSNK2A2, CSNK2B, CTH, CTRC, CTRL, CTSA, CTSB, CTSC, CTSD, CTSE, CTSF, CTSG, CTSH, CTSK, CTSL, CTSS, CTSV, CTSZ, CYBB, CYP11A1, CYP11B1, CYP11B2, CYP17A1, CYP19A1, CYP1A1, CYP1A2, CYP1B1, CYP20A1
CYP21A2, CYP24A1, CYP26A1, CYP26B1, CYP26C1, CYP27A1, CYP27B1, CYP27C1, CYP2A13, CYP2A6, CYP2A7, CYP2B6, CYP2C18, CYP2C19, CYP2C8, CYP2C9, CYP2D6, CYP2E1, CYP2F1, CYP2J2, CYP2R1, CYP2S1, CYP2U1, CYP2W1, CYP39A1, CYP3A4, CYP3A43, CYP3A5, CYP3A7, CYP46A1, CYP4A11, CYP4A22, CYP4B1, CYP4F11, CYP4F12, CYP4F2, CYP4F22, CYP4F3, CYP4F8, CYP4V2, CYP4X1, CYP4Z1, CYP51A1, CYP7A1, CYP7B1, CYP8B1, DAGLA, DAGLB, DAPK1, DAPK2
DAPK3, DBH, DCLK1, DCLK2, DCLK3, DDAH1, DDAH2, DDC, DEGS1, DEGS2, DGAT1, DHFR, DHODH, DIO1, DIO2, DIO3, DMPK, DNMT1, DNMT3A, DNPEP, DOT1L, DPEP1, DPEP2, DPP3, DPP4, DPP7, DPP8, DPP9, DPYD, DSTYK, DUOX1, DUOX2, DYRK1A, DYRK1B, DYRK2, DYRK3, DYRK4, ECE1, ECE2, EED, EEF2K, EGLN1, EGLN2, EGLN3, EHMT1, EHMT2, EIF2AK1, EIF2AK2, EIF2AK3, EIF2AK4
ELANE, ELP3, ENPEP, ENPP2, ENTPD1, ENTPD2, EPHX2, ERAP1, ERAP2, ERN1, ERN2, EZH1, EZH2, F10, F11, F12, F2, F7, F9, FAAH, FAAH2, FAP, FASN, FBXO10, FBXO11, FDFT1, FDPS, FER, FES, FGR, FKBP1A, FNTA, FNTB, FOLH1, FOLH1B, FRK, FURIN, FYN, GAA, GAD1, GAD2, GAK, GALNS, GART, GATM, GBA1, GCK, GCSH, GGCT, GGCX
GGH, GGPS1, GLS, GRK1, GRK2, GRK3, GRK4, GRK5, GRK6, GRK7, GSK3A, GSK3B, GSR, GSTO1, GTF3C4, GZMA, GZMB, GZMK, HASPIN, HAT1, HCK, HDAC1, HDAC10, HDAC11, HDAC2, HDAC3, HDAC4, HDAC5, HDAC6, HDAC7, HDAC8, HDAC9, HDC, HIPK1, HIPK2, HIPK3, HIPK4, HMGCR, HMGCS1, HMGCS2, HMOX1, HMOX2, HPD, HPGD, HPGDS, HPSE, HRAS, HSD11B1, HSD11B2, HSD17B2
HSD3B2, HUNK, IDE, IDH1, IDH2, IDI1, IDI2, IDO1, IDO2, IKBKB, IKBKE, ILK, IMPA1, IMPA2, IMPDH1, IMPDH2, INPP1, INPP4A, INPP4B, INPP5A, INPP5B, INPP5D, INPP5E, INPP5J, INPP5K, INPPL1, IRAK1, IRAK2, IRAK3, IRAK4, ITK, ITPKA, ITPKB, ITPKC, IYD, JAK1, JAK2, JAK3, JMJD1C, JMJD6, KALRN, KAT2A, KAT2B, KAT5, KAT6A, KAT6B, KAT7, KAT8, KATNA1, KDM1A
KDM1B, KDM2A, KDM2B, KDM3A, KDM3B, KDM4A, KDM4B, KDM4C, KDM4D, KDM4E, KDM5A, KDM5B, KDM5C, KDM5D, KDM6A, KDM6B, KDM7A, KDM8, KDSR, KL, KLK1, KLK14, KLK2, KLK3, KLK4, KLK5, KLK6, KLK7, KLK8, KLKB1, KMO, KMT2A, KMT2B, KMT2C, KMT2D, KMT2E, KMT5A, KMT5B, KMT5C, KRAS, KSR1, KSR2, KYAT1, LAP3, LATS1, LATS2, LCK, LGMN, LIMK1, LIMK2
LIPE, LIPF, LIPG, LNPEP, LOX, LOXL2, LPIN1, LPIN2, LPIN3, LRRK1, LRRK2, LSS, LTA4H, LTC4S, LVRN, LYN, MAK, MAOA, MAOB, MAP2K1, MAP2K2, MAP2K3, MAP2K4, MAP2K5, MAP2K6, MAP2K7, MAP3K1, MAP3K10, MAP3K11, MAP3K12, MAP3K13, MAP3K14, MAP3K15, MAP3K19, MAP3K2, MAP3K20, MAP3K3, MAP3K4, MAP3K5, MAP3K6, MAP3K7, MAP3K8, MAP3K9, MAP4K1, MAP4K2, MAP4K3, MAP4K4, MAP4K5, MAPK1, MAPK10
MAPK11, MAPK12, MAPK13, MAPK14, MAPK15, MAPK3, MAPK4, MAPK6, MAPK7, MAPK8, MAPK9, MAPKAPK2, MAPKAPK3, MAPKAPK5, MARK1, MARK2, MARK3, MARK4, MAST1, MAST2, MAST3, MAST4, MASTL, MATK, MBTPS1, MDM2, MELK, METAP1, METAP1D, METAP2, MFN1, MFN2, MGAM, MGLL, MINK1, MKNK1, MKNK2, MLKL, MLYCD, MME, MMP1, MMP10, MMP11, MMP12, MMP13, MMP14, MMP15, MMP16, MMP17, MMP19
MMP2, MMP20, MMP21, MMP23B, MMP24, MMP25, MMP26, MMP27, MMP28, MMP3, MMP7, MMP8, MMP9, MOGAT2, MOK, MOS, MPO, MPST, MTOR, MTR, MVD, MVK, MYLK, MYLK2, MYLK3, MYLK4, MYO3A, MYO3B, NAAA, NAALAD2, NAALADL1, NAPEPLD, NAT8L, NCOA1, NCOA2, NCOA3, NEK1, NEK10, NEK11, NEK2, NEK3, NEK4, NEK5, NEK6, NEK7, NEK8, NEK9, NIM1K, NLK, NOS1
NOS2, NOS3, NOX1, NOX3, NOX4, NOX5, NPEPL1, NPEPPS, NRAS, NRBP1, NRBP2, NRK, NSD1, NSMAF, NT5C, NT5C1A, NT5C1B, NT5C2, NT5C3A, NT5E, NT5M, NUAK1, NUAK2, NUDT7, OBSCN, OCRL, ODC1, OGA, OGG1, OTULIN, OXSR1, PADI1, PADI3, PADI4, PAFAH2, PAH, PAK1, PAK2, PAK3, PAK4, PAK5, PAK6, PARP1, PARP2, PARP3, PASK, PBK, PC, PCCA, PCCB
PCSK1, PCSK2, PCSK4, PCSK5, PCSK6, PCSK7, PCSK9, PDE10A, PDE11A, PDE1A, PDE1B, PDE1C, PDE2A, PDE3A, PDE3B, PDE4A, PDE4B, PDE4C, PDE4D, PDE5A, PDE6A, PDE6B, PDE6C, PDE6D, PDE6G, PDE6H, PDE7A, PDE7B, PDE8A, PDE8B, PDE9A, PDIK1L, PDK1, PDK2, PDK3, PDK4, PDPK1, PEPD, PFKFB3, PGA5, PGC, PHF2, PHF8, PHKG1, PHKG2, PI4K2A, PI4K2B, PI4KA, PI4KB, PIK3C2A
PIK3C2B, PIK3C2G, PIK3C3, PIK3CA, PIK3CB, PIK3CD, PIK3CG, PIK3R1, PIK3R2, PIK3R3, PIK3R4, PIK3R5, PIK3R6, PIKFYVE, PIM1, PIM2, PIM3, PINK1, PIP4K2A, PIP4K2B, PIP4K2C, PIP5K1A, PIP5K1B, PIP5K1C, PISD, PKDCC, PKLR, PKM, PKMYT1, PKN1, PKN2, PKN3, PLA2G10, PLA2G12A, PLA2G1B, PLA2G2A, PLA2G2D, PLA2G2E, PLA2G2F, PLA2G3, PLA2G4A, PLA2G4B, PLA2G4C, PLA2G4D, PLA2G4E, PLA2G4F, PLA2G5, PLA2G6, PLA2G7, PLAT
PLAU, PLCB1, PLCB2, PLCB3, PLCB4, PLCD1, PLCD3, PLCD4, PLCE1, PLCG1, PLCG2, PLCH1, PLCH2, PLCZ1, PLD1, PLD2, PLG, PLK1, PLK2, PLK3, PLK4, PLPP1, PLPP2, PLPP3, PMVK, PNCK, PNLIP, PNMT, PNP, PON1, PON2, PON3, PORCN, PPAT, PPIA, PPM1D, PPME1, PRCP, PRDM2, PREP, PREPL, PRKAA1, PRKAA2, PRKAB1, PRKAB2, PRKACA, PRKACB, PRKACG, PRKAG1, PRKAG2
PRKAG3, PRKAR1A, PRKAR1B, PRKAR2A, PRKAR2B, PRKCA, PRKCB, PRKCD, PRKCE, PRKCG, PRKCH, PRKCI, PRKCQ, PRKCZ, PRKD1, PRKD2, PRKD3, PRKDC, PRKG1, PRKG2, PRKX, PRKY, PRMT1, PRMT2, PRMT3, PRMT5, PRMT6, PRMT7, PRMT8, PRMT9, PROC, PRSS1, PRSS2, PRSS3, PRSS8, PRTN3, PSEN1, PSEN2, PSKH1, PSKH2, PSMB1, PSMB2, PSMB5, PSMB6, PSMB8, PSMB9, PSMD14, PTEN, PTGDS, PTGES
PTGES2, PTGES3, PTGIS, PTGS1, PTGS2, PTK2, PTK2B, PTK6, PTPN1, PTPN22, PXK, QPCT, RAB27A, RAF1, RAPGEF3, RAPGEF4, RBBP9, RCE1, REN, RIOK1, RIOK2, RIOK3, RIPK1, RIPK2, RIPK3, RIPK4, RNPEP, RNPEPL1, ROCK1, ROCK2, RPS6KA1, RPS6KA2, RPS6KA3, RPS6KA4, RPS6KA5, RPS6KA6, RPS6KB1, RPS6KB2, RPS6KC1, RPS6KL1, RRM1, RRM2, RRM2B, RSKR, SAMD8, SBK1, SBK2, SBK3, SCPEP1, SCYL1
SCYL2, SENP1, SENP6, SENP7, SENP8, SETD1A, SETD1B, SETD2, SETD7, SETDB1, SETDB2, SGK1, SGK2, SGK3, SGMS1, SGMS2, SGPL1, SGPP1, SGPP2, SIK1, SIK2, SIK3, SIRT1, SIRT2, SIRT3, SIRT4, SIRT5, SIRT6, SIRT7, SLK, SMG1, SMPD1, SMPD2, SMPD3, SMPD4, SMPDL3A, SMPDL3B, SMYD2, SNRK, SPEG, SPHK1, SPHK2, SPR, SPTLC1, SPTLC2, SPTLC3, SPTSSA, SPTSSB, SQLE, SRC
SRD5A2, SRMS, SRPK1, SRPK2, SRPK3, ST14, STK10, STK11, STK16, STK17A, STK17B, STK24, STK25, STK26, STK3, STK31, STK32A, STK32B, STK32C, STK33, STK35, STK36, STK38, STK38L, STK39, STK4, STK40, STKLD1, STRADA, STRADB, SUV39H1, SUV39H2, SYK, SYNJ1, SYNJ2, TAF1, TAF1L, TAOK1, TAOK2, TAOK3, TASP1, TAT, TBCK, TBK1, TBXAS1, TDO2, TEC, TESK1, TESK2, TEX14
TGM2, TH, TLK1, TLK2, TMPRSS11D, TMPRSS2, TMPRSS6, TNIK, TNK1, TNK2, TNKS, TNKS2, TNNI3K, TOP1, TOP1MT, TOP2A, TP53RK, TPH1, TPH2, TPO, TPP2, TPSAB1, TPSG1, TRHDE, TRIB1, TRIB2, TRIB3, TRIM21, TRIM24, TRIM28, TRIM33, TRIM38, TRIO, TRPM6, TRPM7, TRRAP, TSSK1B, TSSK2, TSSK3, TSSK4, TSSK6, TTBK1, TTBK2, TTK, TTN, TWF1, TWF2, TXK, TYK2, TYMS
TYR, UCHL1, UCHL3, UGCG, UGT1A1, UHMK1, ULK1, ULK2, ULK3, ULK4, USP1, USP14, USP2, USP5, VKORC1, VNN1, VRK1, VRK2, VRK3, WEE1, WEE2, WHR1, WNK1, WNK2, WNK3, WNK4, XDH, XPNPEP1, XPNPEP2, XPNPEP3, YES1, ZAP70

Category: enzyme